ScMIB framework
Compact and informative representation learning for scRNA-seq data clustering with masked information bottleneck. Xiaoqiang Yan, et al. BMC Biol. 2026;24(NA). PMC13162528, F1

Overview of the scMIB framework. a Given the original scRNA-seq expression matrix X, scMIB constructs perturbed inputs by first randomly shuffling cells to obtain /documentclass[12pt]{minimal} /usepackage{amsmath} /usepackage{wasysym} /usepackage{amsfonts} /usepackage{amssymb} /usepackage{amsbsy} /usepackage{mathrsfs} /usepackage{upgreek} /setlength{/oddsidemargin}{-69pt} /begin{document}$$X'$$/end{document}X′ and then sampling a binary mask matrix M from a Bernoulli distribution. The masked data /documentclass[12pt]{minimal} /usepackage{amsmath} /usepackage{wasysym} /usepackage{amsfonts} /usepackage{amssymb} /usepackage{amsbsy} /usepackage{mathrsfs} /usepackage{upgreek} /setlength{/oddsidemargin}{-69pt} /begin{document}$$/tilde{X}$$/end{document}X~ is generated by selectively combining X and /documentclass[12pt]{minimal} /usepackage{amsmath} /usepackage{wasysym} /usepackage{amsfonts} /usepackage{amssymb} /usepackage{amsbsy} /usepackage{mathrsfs} /usepackage{upgreek} /setlength{/oddsidemargin}{-69pt} /begin{document}$$X'$$/end{document}X′ according to M. b The masked input /documentclass[12pt]{minimal} /usepackage{amsmath} /usepackage{wasysym} /usepackage{amsfonts} /usepackage{amssymb} /usepackage{amsbsy} /usepackage{mathrsfs} /usepackage{upgreek} /setlength{/oddsidemargin}{-69pt} /begin{document}$$/tilde{X}$$/end{document}X~ is encoded into a compact latent representation /documentclass[12pt]{minimal} /usepackage{amsmath} /usepackage{wasysym} /usepackage{amsfonts} /usepackage{amssymb} /usepackage{amsbsy} /usepackage{mathrsfs} /usepackage{upgreek} /setlength{/oddsidemargin}{-69pt} /begin{document}$$/tilde{Z}$$/end{document}Z~ through an encoder constrained by the information bottleneck compression loss. To ensure robustness under perturbations, scMIB jointly optimizes multiple loss components: the information bottleneck compression loss /documentclass[12pt]{minimal} /usepackage{amsmath} /usepackage{wasysym} /usepackage{amsfonts} /usepackage{amssymb} /usepackage{amsbsy} /usepackage{mathrsfs} /usepackage{upgreek} /setlength{/oddsidemargin}{-69pt} /begin{document}$$/mathcal {L}_{compress}$$/end{document}Lcompress, the semantic alignment loss /documentclass[12pt]{minimal} /usepackage{amsmath} /usepackage{wasysym} /usepackage{amsfonts} /usepackage{amssymb} /usepackage{amsbsy} /usepackage{mathrsfs} /usepackage{upgreek} /setlength{/oddsidemargin}{-69pt} /begin{document}$$/mathcal {L}_{semantic}$$/end{document}Lsemantic that enforces consistency between representations derived from original and masked data, the mask estimation loss /documentclass[12pt]{minimal} /usepackage{amsmath} /usepackage{wasysym} /usepackage{amsfonts} /usepackage{amssymb} /usepackage{amsbsy} /usepackage{mathrsfs} /usepackage{upgreek} /setlength{/oddsidemargin}{-69pt} /begin{document}$$/mathcal {L}_{mask}$$/end{document}Lmask for predicting the applied perturbations, and the reconstruction loss /documentclass[12pt]{minimal} /usepackage{amsmath} /usepackage{wasysym} /usepackage{amsfonts} /usepackage{amssymb} /usepackage{amsbsy} /usepackage{mathrsfs} /usepackage{upgreek} /setlength{/oddsidemargin}{-69pt} /begin{document}$$/mathcal {L}_{reconstruction}$$/end{document}Lreconstruction for noise-aware recovery of gene expression profiles. The learned compact representation serves as the basis for the final clustering step. c The final latent representations produced by scMIB can be directly used for clustering-based cell-type discovery and further support downstream analyses, including differential expression analysis, pathway enrichment analysis, and trajectory inference
